RHEA:17017: dihydrolipoyllysine-residue acetyltransferase

Enzyme classification: EC 2.3.1.12, dihydrolipoyllysine-residue acetyltransferase
Equation: N(6)-[(R)-dihydrolipoyl]-L-lysyl-[protein] + acetyl-CoA = N(6)-[(R)-S(8)-acetyldihydrolipoyl]-L-lysyl-[protein] + CoA
Participants:
- N(6)-[(R)-dihydrolipoyl]-L-lysyl-[protein]: GENERIC:10475; reactive part N(6)-[(R)-dihydrolipoyl]-L-lysine residue (CHEBI:83100)
- acetyl-CoA [acetyl-CoA(4−)]: CHEBI:57288; formula C23H34N7O17P3S, charge -4; SMILES CC(=O)SCCNC(=O)CCNC(=O)[C@H](O)C(C)(C)COP(=O)([O-])OP(=O)([O-])OC[C@H]1O[C@@H](n2cnc3c(N)ncnc32)[C@H](O)[C@@H]1OP(=O)([O-])[O-]
- N(6)-[(R)-S(8)-acetyldihydrolipoyl]-L-lysyl-[protein]: GENERIC:10478; reactive part N(6)-[(R)-S(8)-acetyldihydrolipoyl]-L-lysine residue (CHEBI:83111)
- CoA [coenzyme A(4−)]: CHEBI:57287; formula C21H32N7O16P3S, charge -4; SMILES CC(C)(COP(=O)([O-])OP(=O)([O-])OC[C@H]1O[C@@H](n2cnc3c(N)ncnc32)[C@H](O)[C@@H]1OP(=O)([O-])[O-])[C@@H](O)C(=O)NCCC(=O)NCCS
Reaction SMILES (left to right): *N[C@@H](CCCCNC(=O)CCCC[C@@H](S)CCS)C(*)=O.CC(=O)SCCNC(=O)CCNC(=O)[C@H](O)C(C)(C)COP(=O)([O-])OP(=O)([O-])OC[C@H]1O[C@@H](N2C=NC3=C2N=CN=C3N)[C@H](O)[C@@H]1OP(=O)([O-])[O-]>>*N[C@@H](CCCCNC(=O)CCCC[C@@H](S)CCSC(C)=O)C(*)=O.CC(C)(COP(=O)([O-])OP(=O)([O-])OC[C@H]1O[C@@H](N2C=NC3=C2N=CN=C3N)[C@H](O)[C@@H]1OP(=O)([O-])[O-])[C@@H](O)C(=O)NCCC(=O)NCCS
Status: approved, chemically balanced.
Gene Ontology function: GO:0004742 dihydrolipoyllysine-residue acetyltransferase activity
Cross-references: EcoCyc RXN0-1133; MetaCyc RXN0-1133; KEGG R02569

Enzymes curated in Swiss-Prot (57 proteins, 50 organisms):
- Arabidopsis thaliana (Mouse-ear cress): LTA3, Dihydrolipoyllysine-residue acetyltransferase component 1 of pyruvate dehydrogenase complex, mitochondrial (Q0WQF7); At1g54220, Dihydrolipoyllysine-residue acetyltransferase component 3 of pyruvate dehydrogenase complex, mitochondrial (Q5M729); At3g13930, Dihydrolipoyllysine-residue acetyltransferase component 2 of pyruvate dehydrogenase complex, mitochondrial (Q8RWN9); EMB3003, Dihydrolipoyllysine-residue acetyltransferase component 5 of pyruvate dehydrogenase complex, chloroplastic (Q9C8P0); LTA2, Dihydrolipoyllysine-residue acetyltransferase component 4 of pyruvate dehydrogenase complex, chloroplastic (Q9SQI8; experimental; PMID:10364395)
- Corynebacterium glutamicum (strain ATCC 13032 / DSM 20300 / JCM 1318 / BCRC 11384 / CCUG 27702 / LMG 3730 / NBRC 12168 / NCIMB 10025 / NRRL B-2784 / 534): aceF, Dihydrolipoyllysine-residue acetyltransferase component of pyruvate dehydrogenase complex (Q8NNJ2; experimental; PMID:20675489)
- Saccharomyces cerevisiae (strain ATCC 204508 / S288c) (Baker's yeast): LAT1, Dihydrolipoyllysine-residue acetyltransferase component of pyruvate dehydrogenase complex, mitochondrial (P12695; experimental; PMID:7030741)
- Thermochaetoides thermophila (strain DSM 1495 / CBS 144.50 / DAOM 24625 / IMI 039719) (Chaetomium thermophilum): CTHT_0032020, Dihydrolipoyllysine-residue acetyltransferase component of pyruvate dehydrogenase complex, mitochondrial (G0S4X6; physiological direction right-to-left; experimental; PMID:33567276)
- Acholeplasma laidlawii: pdhC, Dihydrolipoyllysine-residue acetyltransferase component of pyruvate dehydrogenase complex (P35489)
- Azotobacter vinelandii: Dihydrolipoyllysine-residue acetyltransferase component of pyruvate dehydrogenase complex (P10802)
- Bacillus subtilis (strain 168): acoC, Dihydrolipoyllysine-residue acetyltransferase component of acetoin cleaving system (O31550); pdhC, Dihydrolipoyllysine-residue acetyltransferase component of pyruvate dehydrogenase complex (P21883)
- Bos taurus (Bovine): DLAT, Dihydrolipoyllysine-residue acetyltransferase component of pyruvate dehydrogenase complex (P11180; physiological direction right-to-left; by similarity)
- Buchnera aphidicola subsp. Acyrthosiphon pisum (strain APS) (Acyrthosiphon pisum symbiotic bacterium): aceF, Dihydrolipoyllysine-residue acetyltransferase component of pyruvate dehydrogenase complex (P57302)
- Buchnera aphidicola subsp. Baizongia pistaciae (strain Bp): aceF, Dihydrolipoyllysine-residue acetyltransferase component of pyruvate dehydrogenase complex (Q89AQ9)
- Buchnera aphidicola subsp. Schizaphis graminum (strain Sg): aceF, Dihydrolipoyllysine-residue acetyltransferase component of pyruvate dehydrogenase complex (Q8K9T8)
- Caenorhabditis elegans: dlat-1, Dihydrolipoyllysine-residue acetyltransferase component of pyruvate dehydrogenase complex, mitochondrial (Q19749; curator inference)
- Cupriavidus necator (strain ATCC 17699 / DSM 428 / KCTC 22496 / NCIMB 10442 / H16 / Stanier 337) (Ralstonia eutropha): acoC, Dihydrolipoyllysine-residue acetyltransferase component of acetoin cleaving system (P27747); pdhB, Dihydrolipoyllysine-residue acetyltransferase component of pyruvate dehydrogenase complex (Q59098)
- Dictyostelium discoideum (Social amoeba): pdhC, Dihydrolipoyllysine-residue acetyltransferase component of pyruvate dehydrogenase complex, mitochondrial (P36413)
- Escherichia coli (strain K12): aceF, Dihydrolipoyllysine-residue acetyltransferase component of pyruvate dehydrogenase complex (P06959)
- Fusarium oxysporum f. sp. lycopersici (strain 4287 / CBS 123668 / FGSC 9935 / NRRL 34936) (Fusarium vascular wilt of tomato): LAT1, Dihydrolipoyllysine-residue acetyltransferase component of pyruvate dehydrogenase complex, mitochondrial (A0A0D2Y5A7; by sequence model)
- Geobacillus stearothermophilus (Bacillus stearothermophilus): pdhC, Dihydrolipoyllysine-residue acetyltransferase component of pyruvate dehydrogenase complex (P11961)
- Haemophilus influenzae (strain ATCC 51907 / DSM 11121 / KW20 / Rd): aceF, Dihydrolipoyllysine-residue acetyltransferase component of pyruvate dehydrogenase complex (P45118)
- Homo sapiens (Human): DLAT, Dihydrolipoyllysine-residue acetyltransferase component of pyruvate dehydrogenase complex, mitochondrial (P10515; physiological direction right-to-left; curator inference; PMID:20160912)
- Leifsonia xyli subsp. xyli (strain CTCB07): pdhC, Dihydrolipoyllysine-residue acetyltransferase component of pyruvate dehydrogenase complex (Q6ABX9)
- Mesocricetus auratus (Golden hamster): DLAT, Dihydrolipoyllysine-residue acetyltransferase component of pyruvate dehydrogenase complex, mitochondrial (P86197; physiological direction right-to-left; by similarity)
- Mus musculus (Mouse): Dlat, Dihydrolipoyllysine-residue acetyltransferase component of pyruvate dehydrogenase complex, mitochondrial (Q8BMF4; physiological direction right-to-left; by similarity)
- Mycobacterium bovis (strain ATCC BAA-935 / AF2122/97): dlaT, Dihydrolipoyllysine-residue acetyltransferase component of pyruvate dehydrogenase complex (P65634)
- Mycobacterium tuberculosis (strain ATCC 25618 / H37Rv): dlaT, Dihydrolipoyllysine-residue acetyltransferase component of pyruvate dehydrogenase complex (P9WIS7)
- Mycobacterium tuberculosis (strain CDC 1551 / Oshkosh): dlaT, Dihydrolipoyllysine-residue acetyltransferase component of pyruvate dehydrogenase complex (P9WIS6)
- Mycoplasma capricolum subsp. capricolum (strain California kid / ATCC 27343 / NCTC 10154): pdhC, Dihydrolipoyllysine-residue acetyltransferase component of pyruvate dehydrogenase complex (Q49110)
- Mycoplasmoides genitalium (strain ATCC 33530 / DSM 19775 / NCTC 10195 / G37) (Mycoplasma genitalium): pdhC, Dihydrolipoyllysine-residue acetyltransferase component of pyruvate dehydrogenase complex (P47514)
- Mycoplasmoides pneumoniae (strain ATCC 29342 / M129 / Subtype 1) (Mycoplasma pneumoniae): pdhC, Dihydrolipoyllysine-residue acetyltransferase component of pyruvate dehydrogenase complex (P75392)
- Neurospora crassa (strain ATCC 24698 / 74-OR23-1A / CBS 708.71 / DSM 1257 / FGSC 987): mrp-3, Dihydrolipoyllysine-residue acetyltransferase component of pyruvate dehydrogenase complex, mitochondrial (P20285)
- Pseudomonas aeruginosa (strain ATCC 15692 / DSM 22644 / CIP 104116 / JCM 14847 / LMG 12228 / 1C / PRS 101 / PAO1): aceF, Dihydrolipoyllysine-residue acetyltransferase component of pyruvate dehydrogenase complex (Q59638)
- Pseudomonas putida (Arthrobacter siderocapsulatus): acoC, Dihydrolipoyllysine-residue acetyltransferase component of acetoin cleaving system (Q59695)
- Rattus norvegicus (Rat): Dlat, Dihydrolipoyllysine-residue acetyltransferase component of pyruvate dehydrogenase complex, mitochondrial (P08461; physiological direction right-to-left; by similarity)
- Rhizobium meliloti (strain 1021) (Ensifer meliloti) (Sinorhizobium meliloti): pdhC, Dihydrolipoyllysine-residue acetyltransferase component of pyruvate dehydrogenase complex (Q9R9N3)
- Rickettsia bellii (strain RML369-C): pdhC, Dihydrolipoyllysine-residue acetyltransferase component of pyruvate dehydrogenase complex (Q1RJT3)
- Rickettsia conorii (strain ATCC VR-613 / Malish 7): pdhC, Dihydrolipoyllysine-residue acetyltransferase component of pyruvate dehydrogenase complex (Q92HK7)
- Rickettsia felis (strain ATCC VR-1525 / URRWXCal2) (Rickettsia azadi): pdhC, Dihydrolipoyllysine-residue acetyltransferase component of pyruvate dehydrogenase complex (Q4ULG1)
- Rickettsia prowazekii (strain Madrid E): pdhC, Dihydrolipoyllysine-residue acetyltransferase component of pyruvate dehydrogenase complex (Q9ZD20)
- Rickettsia typhi (strain ATCC VR-144 / Wilmington): pdhC, Dihydrolipoyllysine-residue acetyltransferase component of pyruvate dehydrogenase complex (Q68WK6)
- Schizosaccharomyces pombe (strain 972 / ATCC 24843) (Fission yeast): lat1, Dihydrolipoyllysine-residue acetyltransferase component of pyruvate dehydrogenase complex, mitochondrial (O59816; by similarity)
- Solanum tuberosum (Potato): 55 kDa dihydrolipoyllysine-residue acetyltransferase component of pyruvate dehydrogenase complex (P81420); 78 kDa dihydrolipoyllysine-residue acetyltransferase component of pyruvate dehydrogenase complex (P81421)
- Staphylococcus aureus: pdhC, Dihydrolipoyllysine-residue acetyltransferase component of pyruvate dehydrogenase complex (Q59821)
- Staphylococcus aureus (strain COL): pdhC, Dihydrolipoyllysine-residue acetyltransferase component of pyruvate dehydrogenase complex (Q5HGY9)
- Staphylococcus aureus (strain MRSA252): pdhC, Dihydrolipoyllysine-residue acetyltransferase component of pyruvate dehydrogenase complex (Q6GHZ0)
- Staphylococcus aureus (strain MSSA476): pdhC, Dihydrolipoyllysine-residue acetyltransferase component of pyruvate dehydrogenase complex (Q6GAB9)
- Staphylococcus aureus (strain MW2): pdhC, Dihydrolipoyllysine-residue acetyltransferase component of pyruvate dehydrogenase complex (Q8NX76)
- Staphylococcus aureus (strain Mu50 / ATCC 700699): pdhC, Dihydrolipoyllysine-residue acetyltransferase component of pyruvate dehydrogenase complex (P65635)
- Staphylococcus aureus (strain N315): pdhC, Dihydrolipoyllysine-residue acetyltransferase component of pyruvate dehydrogenase complex (P65636)
- Staphylococcus epidermidis (strain ATCC 12228 / FDA PCI 1200): pdhC, Dihydrolipoyllysine-residue acetyltransferase component of pyruvate dehydrogenase complex (Q8CT13)
- Staphylococcus epidermidis (strain ATCC 35984 / DSM 28319 / BCRC 17069 / CCUG 31568 / BM 3577 / RP62A): pdhC, Dihydrolipoyllysine-residue acetyltransferase component of pyruvate dehydrogenase complex (Q5HQ74)
- Zymomonas mobilis subsp. mobilis (strain ATCC 31821 / ZM4 / CP4): pdhC, Dihydrolipoyllysine-residue acetyltransferase component of pyruvate dehydrogenase complex (O66119)

Literature: PMID:13221570
